Regulator: IL6R
Type: protein
Organism: Homo sapiens
Identifier: P08887
Protein name: Interleukin-6 receptor subunit alpha

Targets:
1. IL6R up-regulates IL6ST by binding. PMID 23663276, PMID 11238858
2. IL6R up-regulates the activity of JAK2 by phosphorylation. PMID 23869758